A compound

Properties
- Formula: C16H23N3O8
- Exact mass: 385.1485
- Mol weight: 385.37

Reactions
- 4-(Methylnitrosamino)-1-(3-pyridyl)-1-butanol + UDP-glucuronate <=> this compound + UDP (R09427, EC 2.4.1.17)

Pathways
- Metabolism of xenobiotics by cytochrome P450 (map00980)
- Chemical carcinogenesis - DNA adducts (map05204)

This compound is NNAL-N-glucuronide.
KEGG compound C19606

Cross-references
- PubChem: 124490275
